UDP-N-acetyl-D-mannosamine
KEGG compound C01170
Also called: UDP-N-acetyl-alpha-D-mannosamine

Properties:
  Formula: C17H27N3O17P2
  Exact mass: 607.0816
  Mol weight: 607.35

Reactions:
  UDP-N-acetyl-alpha-D-glucosamine <=> UDP-N-acetyl-D-mannosamine (R00420, EC 5.1.3.14)
  N-Acetyl-D-mannosamine + UDP <=> UDP-N-acetyl-D-mannosamine + H2O (R02707, EC 5.1.3.14, 3.2.1.-)
  UDP-N-acetyl-D-mannosamine + 2 NAD+ + H2O <=> UDP-N-acetyl-D-mannosaminouronate + 2 NADH + 2 H+ (R03317, EC 1.1.1.336)
  UDP-N-acetyl-D-mannosamine + N-Acetyl-D-glucosaminyldiphosphoundecaprenol <=> UDP + N-Acetyl-beta-D-mannosaminyl-1,4-N-acetyl-D-glucosaminyldiphosphoundecaprenol (R05566, EC 2.4.1.187)

Pathways:
  Amino sugar and nucleotide sugar metabolism (map00520)
  O-Antigen nucleotide sugar biosynthesis (map00541)
  Metabolic pathways (map01100)
  Biosynthesis of nucleotide sugars (map01250)

Modules:
  UDP-ManNAcA biosynthesis, UDP-GlcNAc => UDP-ManNAcA (M01014)

Classification:
  Nucleotide sugars [br08020.html] > Monosaccharides vs nucleotides

Comment:
  Same as: G11112

Cross-references:
  PubChem: 4397
  ChEBI: 68678
  PDB-CCD: UD9[PDBj]
  NIKKAJI: J743.395F
